Organism: Mus musculus
Source: CORUM 5.0

Subunits:
1. Gli2
2. Mycbp
3. Sufu

Complex: Sufu-Mycbp-Gli1 complex